EC 2.6.1.39: 2-aminoadipate transaminase

Reaction catalysed:
- L-2-aminoadipate + 2-oxoglutarate = 2-oxoadipate + L-glutamate
Other names: 2-aminoadipate aminotransferase
Class: Transferases (EC 2.-.-.-) > Transferring nitrogenous groups (EC 2.6.-.-) > Transaminases (EC 2.6.1.-)
Rhea reactions: L-2-aminoadipate + 2-oxoglutarate = 2-oxoadipate + L-glutamate (RHEA:12601)
Cofactors recorded on its proteins: pyridoxal 5'-phosphate (8)
Pathways recorded on its proteins:
- Amino-acid degradation; L-lysine degradation via saccharopine pathway; glutaryl-CoA from L-lysine (4)
- Amino-acid biosynthesis; L-lysine biosynthesis via AAA pathway; L-alpha-aminoadipate from 2-oxoglutarate (2)
- Amino-acid degradation (1)
- Amino-acid biosynthesis; L-phenylalanine biosynthesis; L-phenylalanine from phenylpyruvate (ArAT route) (1)
- Amino-acid biosynthesis; L-tyrosine biosynthesis; L-tyrosine from (4-hydroxyphenyl)pyruvate (1)
- Amino-acid biosynthesis; L-methionine biosynthesis via salvage pathway; L-methionine from S-methyl-5-thio-alpha-D-ribose 1-phosphate (1)

Swiss-Prot proteins (8 in 8 organisms):
- Bos taurus (Bovine): AADAT (Q5E9N4)
- Homo sapiens (Human): AADAT (Q8N5Z0)
- Mus musculus (Mouse): Aadat (Q9WVM8)
- Pseudomonas putida (strain ATCC 47054 / DSM 6125 / CFBP 8728 / NCIMB 11950 / KT2440): PP_4108 (Q88FI7)
- Rattus norvegicus (Rat): Aadat (Q64602)
- Rhizobium meliloti (strain 1021) (Ensifer meliloti) (Sinorhizobium meliloti): aatB (P58350)
- Saccharomyces cerevisiae (strain ATCC 204508 / S288c) (Baker's yeast): ARO8 (P53090)
- Thermus thermophilus (strain ATCC BAA-163 / DSM 7039 / HB27): lysN (Q72LL6)
